NAD salvage 4 (Mouse)
GO-CAM causal activity model. Organism: Mus musculus.
Gene products: Nadk2, Nmnat2, Nmrk1, Nmrk2, Slc25a51

Activities:
1. ribosylnicotinamide kinase activity, enabled by Nmrk2 [PMID 34403688]
   N-ribosylnicotinamide + ATP(4-) => NMN(-) + hydron + ADP(3-)
   occurs in: cytosol [PMID 28752046]
   part of: NAD+ biosynthetic process via the salvage pathway (part of biosynthetic process (primary output NADP(3-)); primary output NAD(1-); primary input N-ribosylnicotinamide) [PMID 34403688]
2. ribosylnicotinamide kinase activity, enabled by Nmrk1 [PMID 34403688]
   N-ribosylnicotinamide + ATP(4-) => NMN(-) + hydron + ADP(3-)
   occurs in: cytosol [PMID 28752046]
   part of: NAD+ biosynthetic process via the salvage pathway (part of biosynthetic process (primary output NADP(3-)); primary output NAD(1-); primary input N-ribosylnicotinamide) [PMID 34403688]
3. nicotinamide-nucleotide adenylyltransferase activity, enabled by Nmnat2 [PMID 38282024]
   NMN(-) + NMN(-) + ATP(4-) => diphosphate(3-) + NAD(1-)
   occurs in: cytosol [PMID 20126265, PMID 38282024]
   part of: NAD+ biosynthetic process via the salvage pathway (part of biosynthetic process (primary output NADP(3-)); primary output NAD(1-); primary input N-ribosylnicotinamide) [PMID 38282024]
4. NAD transmembrane transporter activity, enabled by Slc25a51 [PMID 32906142]
   input: NAD(1-) [PMID 32906142]
   occurs in: mitochondrial inner membrane [PMID 32906142]
   part of: NAD+ biosynthetic process via the salvage pathway (part of biosynthetic process (primary output NADP(3-)); primary output NAD(1-); primary input N-ribosylnicotinamide) [PMID 32906142]
   provides input for step 5 (Nadk2 NAD+ kinase activity)
5. NAD+ kinase activity, enabled by Nadk2 [PMID 28923496]
   occurs in: mitochondrial matrix [PMID 28923496]
   output: NADP(3-)
   part of: biosynthetic process (primary output NADP(3-)) [PMID 28923496]